MNXR108034: 16alpha-hydroxysteroid 16-epimerase

Reaction: 16alpha-Hydroxysteroid (MNXM735125) = 16beta-Hydroxysteroid (MNXM739328)
Mass and charge balanced.
Compounds:
- 16alpha-Hydroxysteroid (MNXM735125; keggC:C01090), C19H32O2, charge 0, SMILES CC12CCC3C(CCC4CC(O)CCC43C)C1C[C@@H](O)C2
- 16beta-Hydroxysteroid (MNXM739328; keggC:C03050), C19H32O2, charge 0, SMILES CC12CCC3C(CCC4CC(O)CCC43C)C1C[C@H](O)C2
EC numbers: 5.1.99.2 (16-hydroxysteroid epimerase)

The same reaction in each source database:
- KEGG R03228 (16alpha-hydroxysteroid 16-epimerase): 16alpha-Hydroxysteroid <=> 16beta-Hydroxysteroid
- MetaCyc 16-HYDROXYSTEROID-EPIMERASE-RXN: 16-alpha-hydroxysteroid = 16-beta-hydroxysteroid
- ModelSEED rxn02309 (16alpha-Hydroxysteroid 16-epimerase; 16-hydroxysteroid 16-epimerase; 16-hydroxysteroid epimerase; R03228): 16alpha-Hydroxysteroid = 16beta-Hydroxysteroid
